Organism: Drosophila melanogaster

Steps in order:

Step 1. In the absence of ARM, GRO binds to PAN and inhibits transcription
In the absence of Armadillo (ARM) due to an active 'destruction complex' removing it in the cytoplasm, the protein Groucho (GRO) binds to Pangolin (PAN) and inhibits transcription.
Reaction: PAN + GRO -> GRO:PAN
Takes place in: nucleoplasm
Where:
  GRO:PAN = complex of PAN, GRO
Evidence (PubMed): 9783586
Leads on, in another pathway, to: ARM displaces GRO and binds to PAN which activates transcription

Participating genes (sub-pathways included) (54): Apc, Apc2, Axn, CkIalpha, Cul1, Pp2A-29B, Prosalpha1, Prosalpha2, Prosalpha4, Prosalpha5, Prosalpha6, Prosalpha7, Prosbeta1, Prosbeta2, Prosbeta3, Prosbeta4, Prosbeta5, Prosbeta6, Prosbeta7, Roc1a, RpL40, RpS27A, Rpn1, Rpn10, Rpn11, Rpn12, Rpn2, Rpn3, Rpn5, Rpn6, Rpn7, Rpn8, Rpn9, Rpt1, Rpt2, Rpt3, Rpt4, Rpt5, Rpt6, Sem1, SkpA, Ubi-p63E, Uch-L5, Usp14, arm, dco, eff, gro, mnd, mts, pan, sgg, slmb, tws

Pathway: WG ligand not bound to FZ receptors
Reactome R-DME-209441

Parent pathway: Wingless pathway
Child pathways:
- Assembly of the 'destruction complex' (followed by: Ubiquitination and degradation of phosphorylated ARM)
- Ubiquitination and degradation of phosphorylated ARM

Spatzle (SPZ) dimer binding leads to Toll (TL) receptor homodimerisation and activation.
Evidence (PubMed): 15473860, 15041171, 16520547